exodeoxyribonuclease VII small subunit Exonuclease VII (xseB, PA4042)

Organism: Pseudomonas aeruginosa PAO1
Location: Cytoplasmic
General function: DNA metabolic process, DNA catabolic process
Specific function: exodeoxyribonuclease VII activity

Reactions:
a single stranded DNA + H2O => a ribonucleoside 5'-monophosphate + a single-stranded oligodeoxyribonucleotide

Gene Ontology:
Function: exodeoxyribonuclease VII activity
Process: DNA metabolic process; DNA catabolic process